Reaction: H2O + Ser-Pro <-> Serine + Proline (SABIO-RK)

Microbacterium esteraromaticum: Xaa-Pro dipeptidase (EC 3.4.13.9), Q9WX55. Source: Cloning of a novel prolidase gene from Aureobacterium esteraromaticum (PMID 9989239).
  - H2O + Ser-Pro => Proline + Serine; recombinant; Km(Ser-Pro) 0.00011 M, kcat/Km(Ser-Pro) 1.82e+04 M^-1 s^-1, kcat 2 s^-1